# type VI secretion system protein ImpM
KEGG ortholog K11890
Symbol: impM

Pathways
  Biofilm formation - Pseudomonas aeruginosa (map02025)

Functional classification
  KEGG Orthology (KO) > Brite Hierarchies > Protein families: signaling and cellular processes > Secretion system
  Secretion system > Type VI secretion system > Imp/Vas secretion system related proteins

Genes in model organisms
  Pseudomonas aeruginosa PAO1: PA0076

Cross-references
  COG: COG3913

References
  Filloux A et al. The bacterial type VI secretion machine: yet another player for protein transport across membranes. Microbiology 154:1570-83 (2008) doi:10.1099/mic.0.2008/016840-0
  Coulthurst SJ. The Type VI secretion system - a widespread and versatile cell targeting system. Res Microbiol 164:640-54 (2013) doi:10.1016/j.resmic.2013.03.017
